# SKIL
Organism: Homo sapiens
Identifier: P12757
Protein name: Ski-like protein

Regulation collected from pathway and interaction resources:
SMAD2 (SMAD family member 2) activates SKIL [CancerCellMap, Cui2007, HINT, HPRD, InnateDB, Lit-BM-17, NetPath, SPIKE, Wang; PMID 10531062, 11691834, 12426322, 12764135, 33961781, 15231748, 18729074, 16959829, 22442258, 25059663, 15221015, 15496141, 17510063, 18334480]
RNF111 (E3 ubiquitin-protein ligase Arkadia) inhibits (majority of sources) or activates SKIL [NetPath, SIGNOR, SPIKE, Wang; PMID 17510063, 17591695, 23530057]
SMURF2 (E3 ubiquitin-protein ligase SMURF2) activates (majority of sources) or inhibits SKIL [HPRD, NetPath, SIGNOR, SignaLink3; PMID 11389444, 15221015, 23331499]
FZR1 (Fizzy-related protein homolog) inhibits SKIL [CancerCellMap, Cui2007, HPRD, NetPath, SIGNOR, Wang; PMID 11691834, 11741538]
ANAPC1+ANAPC10+ANAPC11+ANAPC13+ANAPC2+ANAPC4+ANAPC5+ANAPC7+CDC16+CDC23+CDC26+CDC27 complex inhibits SKIL [SIGNOR; PMID 11741538]
HIPK1 (Homeodomain-interacting protein kinase 1) acts on SKIL [HPRD, PhosphoPoint, SPIKE; PMID 15231748]
HIPK3 (Homeodomain-interacting protein kinase 3) acts on SKIL [HPRD, PhosphoPoint; PMID 15231748]
MYC (Myc proto-oncogene protein) inhibits SKIL [SPIKE; PMID 17093053]
UBE2D1 (Ubiquitin-conjugating enzyme E2 D1) activates SKIL [CancerCellMap, Cui2007, Wang; PMID 11691834]
Signalling regulators without a cited paper, each activates SKIL: TGFB1 [Wang]
AR (Androgen receptor) regulates transcription of SKIL [HTRIdb; PMID 20610535]
CREB1 (Cyclic AMP-responsive element-binding protein 1) induces transcription of SKIL [ExTRI, NTNU.Curated; PMID 17625116]
SKIL (Ski-like protein) represses transcription of SKIL [NTNU.Curated; PMID 22674574]
SMAD4 (SMAD family member 4) represses transcription of SKIL [ExTRI, NTNU.Curated, ReMap, TRRUST, DoRothEA confidence B; PMID 22674574]
hsa-miR-223-3p targets the mRNA of SKIL [miRTarBase; PMID 31712567]
hsa-miR-224* targets the mRNA of SKIL [miRTarBase; PMID 33114016]
Binding partners, no direction known: ASCC3 [HPRD, SPIKE; PMID 15231748]; CDC16 [CancerCellMap, Cui2007, HPRD, NetPath, SPIKE, Wang; PMID 11691834]; CDC27 [CancerCellMap, Cui2007, HPRD, NetPath, SPIKE, Wang; PMID 11691834]; CHPF [HPRD, SPIKE; PMID 15231748]; COL4A2 [HPRD, SPIKE; PMID 15231748]; CXXC5 [HPRD, SPIKE; PMID 15231748]; DHX30 [HPRD, SPIKE; PMID 15231748]; EEF1G [HPRD, SPIKE; PMID 15231748]; EIF4G2 [HPRD, SPIKE; PMID 15231748]; FAF1 [HPRD, SPIKE; PMID 15231748]; FBLN1 [HPRD, SPIKE; PMID 15231748, 16713569]; GLUL [HPRD, SPIKE; PMID 15231748]; GOLGB1 [HPRD, SPIKE; PMID 15231748]; HEY1 [HPRD, SPIKE; PMID 15231748]; HEYL [HPRD, SPIKE; PMID 15231748]; IL36RN [HPRD, SPIKE; PMID 15231748]; ING2 [NetPath, SPIKE; PMID 18334480]; KRT81 [HPRD, SPIKE; PMID 15231748]; LRP1 [HPRD, SPIKE; PMID 15231748]; MACF1 [HPRD, SPIKE; PMID 15231748]; MACF1 [HPRD, SPIKE; PMID 15231748]; MORC4 [HPRD, SPIKE; PMID 15231748]; NCOR1 [HINT, HPRD, Lit-BM-17, SPIKE; PMID 10049357, 15231748, 12764135, 16713569]; NCOR2 [HPRD, Lit-BM-17; PMID 15231748, 10049357]; NEFL [HINT, IntAct; PMID 26871637, 32814053]; NID1 [HPRD, SPIKE; PMID 15231748]; NID2 [HPRD, SPIKE; PMID 15231748]; PAPPA [HPRD, SPIKE; PMID 15231748]; PIAS1 [HPRD, SPIKE; PMID 15231748]; PIAS3 [HPRD, SPIKE; PMID 15231748]
Binding partners, no direction known: PIAS4 [HPRD, SPIKE; PMID 15231748]; PLCD3 [HPRD, SPIKE; PMID 15231748]; PPL [HPRD, SPIKE; PMID 15231748, 16713569]; PSG3 [HPRD, SPIKE; PMID 15231748]; PSMC2 [HPRD, SPIKE; PMID 15231748]; PTPRF [HPRD, SPIKE; PMID 15231748]; PYCR2 [HPRD, SPIKE; PMID 15231748, 16713569]; SETDB1 [HPRD, SPIKE; PMID 15231748]; SKI [HINT, HPRD, NetPath; PMID 33961781, 9927733, 17469184]; SKIL [HINT, HPRD, NetPath; PMID 9927733, 11691834, 15221015, 17469184, 17510063, 18334480]; SNRNP70 [HPRD, SPIKE; PMID 15231748]; SNX17 [HPRD, SPIKE; PMID 15231748]; SPARCL1 [HPRD, SPIKE; PMID 15231748]; SRP72 [HPRD, SPIKE; PMID 15231748]; TDG [HPRD, SPIKE; PMID 15231748]; TDP2 [HPRD, SPIKE; PMID 15231748]; TFPI2 [HPRD, SPIKE; PMID 15231748]; TRAK1 [HPRD, SPIKE; PMID 15231748]; TRIM62 [HPRD, SPIKE; PMID 15231748]; TSKU [HPRD, SPIKE; PMID 15231748]; TTF2 [HPRD, SPIKE; PMID 15231748]; UBE2I [HPRD, SPIKE; PMID 15231748, 16713569]; UIMC1 [HPRD, SPIKE; PMID 15231748]; USP25 [HPRD, SPIKE; PMID 15231748]; VPS28 [HINT, IntAct; PMID 26871637, 21516116]; XRCC6 [HPRD, SPIKE; PMID 15231748]; ZBTB3 [HPRD, SPIKE; PMID 15231748]; ZBTB6 [HPRD, SPIKE; PMID 15231748]; ZMYM2 [HPRD, SPIKE; PMID 15231748]; ZMYM5 [HPRD, SPIKE; PMID 15231748]
Binding partners, no direction known: ZNF106 [HPRD, SPIKE; PMID 15231748]; ZZEF1 [HPRD, SPIKE; PMID 15231748]

Intercellular roles and location: intracellular, transmembrane, transmembrane predicted
NetPath pathways: Transforming growth factor beta (TGF-beta) receptor
SignaLink pathways: TGF